Possible Homo sapiens genes, matched automatically to the figure's text: MIR210HG, SMAD2, CDH1

Caption: Schematic model of the mechanism that MIR210HG promotes tumorigenesis and metastasis through a ceRNA pattern in IBC patients. MIR210HG promotes MUC1-C/EMT pathway by competitively binding to miR-1226-3p.
Paper: The long noncoding RNA MIR210HG promotes tumor metastasis by acting as a ceRNA of miR-1226-3p to regulate mucin-1c expression in invasive breast cancer. Xiao-yu Li, et al. Aging (Albany NY). 2019 Aug 15;11(15):5646-5665. PMC6710038, Figure 7
Pathway figure: Schematic model of the mechanism that MIR210HG promotes tumorigenesis and metastasis through a ceRNA pattern in IBC patients
